Pla2g1b, phospholipase A2, group IB, pancreas (Rattus norvegicus)

Lipid-related gene in the LIPID MAPS Proteome Database (LMP012602). Gene ID 29526. UniProt P04055.

Map Location: 12q16
EC Number: 3.1.1.4
Summary: putative phospholipase A2 enzyme [RGD, Feb 2006]
Catalytic Activity: Phosphatidylcholine + H(2)O = 1- acylglycerophosphocholine + a carboxylate. {ECO:0000255 PROSITE- ProRule:PRU10035, ECO:0000255 PROSITE-ProRule:PRU10036}.
Cofactor: Name=Ca(2+); Xref=ChEBI:CHEBI:29108; Evidence= ; Note=Binds 1 Ca(2+) ion per subunit. ;
Function: PA2 catalyzes the calcium-dependent hydrolysis of the 2- acyl groups in 3-sn-phosphoglycerides, this releases glycerophospholipids and arachidonic acid that serve as the precursors of signal molecules.
Ptm: Activated by trypsin cleavage in the duodenum. Can also be activated by thrombin or autocatalytically (By similarity)
Similarity: Belongs to the phospholipase A2 family
Subcellular Location: Secreted. Note=secreted from pancreatic acinar cells in its inactive form
Subunit: Monomer or homodimer. The inactive pro-form is a homotrimer (By similarity)
KEGG pathways: alpha-Linolenic acid metabolism; Arachidonic acid metabolism; Ether lipid metabolism; Fat digestion and absorption; Glycerophospholipid metabolism; Linoleic acid metabolism; Metabolic pathways; Pancreatic secretion; Ras signaling pathway; Vascular smooth muscle contraction
Reactome pathways: Acyl chain remodelling of PC; Acyl chain remodelling of PE; Acyl chain remodelling of PG; Acyl chain remodelling of PI; Acyl chain remodelling of PS; Glycerophospholipid biosynthesis; Metabolism; Metabolism of lipids and lipoproteins; Phospholipid metabolism; Synthesis of PA
GO function: calcium-dependent phospholipase A2 activity (IDA); calcium ion binding (IEA); phospholipase A2 activity (IDA); receptor binding (IDA)
GO process: antibacterial humoral response (IEA); cellular response to insulin stimulus (ISS); defense response to Gram-positive bacterium (IEA); fatty acid biosynthetic process (IDA); glucose transport (ISS); innate immune response in mucosa (IEA); multicellular organismal lipid catabolic process (IEA); phosphatidylcholine metabolic process (IEA); phospholipid metabolic process (IDA); positive regulation of DNA replication (IDA)
GO component: cell surface (IDA); extracellular space (IEA); secretory granule (IDA)
Domains: Phospholipase A2; Phospholipase A2 domain; Phospholipase A2, active site